Pathway figure: Exploring the Role and Potential of Probiotics in the Field of Mental Health: Major Depressive Disorder
Paper: Exploring the Role and Potential of Probiotics in the Field of Mental Health: Major Depressive Disorder. Dinyadarshini Johnson, et al. Nutrients. 2021 May;13(5):1728. PMC8161395, F1

Caption: Illustration of potential anti-depressive mechanisms of probiotics, fundamentally involving gut microbiota modulation. The restoration of gut dysbiosis, inflammation and gut barrier dysfunction downregulates inflammation involving the TRP/KYN pathway which is implicated in depression and breaks the vicious cycles involving inflammation, the HPA-axis and persistent stimulus in the form of chronic stress. Probiotics promote synthesis of neurotransmitters either directly or indirectly by increasing BDNF levels and/or decreasing MAO levels to mediate anti-depressive effects. Probiotics attenuate exaggerated HPA-axis implicated in depression through downregulation of cortisol, proinflammatory cytokines and restoration of neurotransmitter circuits involving GABA and DA neurotransmitters. The epigenetic mechanism mainly involves butyrate-producing probiotics which inhibit HDAC and promote histone acetylation while upregulating BDNF expression. Tryptophan (TRP); Kynurenine (KYN); Indoleamine 2,3-dioxygenase (IDO); Serotonin (5-HT); Dopamine (DA); Noradrenaline (NE); Gamma-Aminobutyric acid (GABA); Brain-derived neurotrophic factor (BDNF); monoamine oxidase (MAO); Hydrogen peroxide (H2O2); Short-chain fatty acid (SCFA); Histone deacetylase (HDAC); Interleukin-6 (IL-6); Tumor necrosis factor-α (TNF-α).
